Organism: Homo sapiens
Modification: phosphorylation

Substrates and sites (the sources may list a subunit or partner of the modifying enzyme):
- ASB8: Ser31 [PhosphoSite, SIGNOR; PMID 31009856]
- BAD: Ser25 [SIGNOR; PMID 23332762]
- BBC3: Ser10 [PhosphoSite]; Ser96 [PhosphoSite]; Ser106 [PhosphoSite]
- BCL10: Ser134 [PhosphoSite, REACH, SIGNOR, Sparser; PMID 17052756, 16818229]; Ser136 [PhosphoSite, SIGNOR; PMID 16818229]; Ser138 [PhosphoSite, SIGNOR; PMID 16818229]; Ser141 [PhosphoSite, SIGNOR; PMID 16818229]; Ser144 [PhosphoSite, SIGNOR; PMID 16818229]
- BCL3: Ser122 [SIGNOR; PMID 28689659]; Ser454 [PhosphoSite]
- CDKN2A: Ser8 [PhosphoSite, REACH, SIGNOR, Sparser, phosphoELM; PMID 20152798, 21619050, 29292732]
- COPS5: Ser201 [PhosphoSite, SIGNOR; PMID 31950832]; Thr205 [PhosphoSite, SIGNOR; PMID 31950832]
- CYLD: Ser418 [PhosphoSite, REACH, SIGNOR, Sparser; PMID 15870263, 19481526, 20347313, 24614225]; Ser422 [PhosphoSite, SIGNOR; PMID 24614225]; Ser432 [PhosphoSite, SIGNOR; PMID 24614225]; Ser436 [PhosphoSite, SIGNOR; PMID 24614225]; Ser439 [PhosphoSite, SIGNOR; PMID 24614225]; Ser441 [PhosphoSite, SIGNOR; PMID 24614225]; Ser444 [PhosphoSite, SIGNOR; PMID 24614225]
- DOK1: Ser439 [PhosphoSite, RLIMS-P, SIGNOR, phosphoELM; PMID 15574499]; Ser443 [PhosphoSite, SIGNOR; PMID 15574499]; Ser446 [PhosphoSite, SIGNOR, phosphoELM; PMID 15574499]; Ser450 [HPRD, PhosphoSite, SIGNOR, phosphoELM; PMID 15574499]
- EDC4: Ser107 [PhosphoSite]; Ser405 [PhosphoSite]; Ser583 [PhosphoSite]; Ser855 [PhosphoSite]
- FOS: Ser308 [PhosphoSite]
- FOXO3: Ser644 [KEA, NCI-PID, PhosphoNetworks, PhosphoSite, REACH, SIGNOR, Sparser, phosphoELM; PMID 15084260, 16806782, 19188143, 19701188, 20625400, 21443462, 21911455, 22649777, 23262029, 23691078, 25849741, 30142927, 30909600]
- HTT: Thr3 [PhosphoSite]; Ser13 [PhosphoSite, Sparser; PMID 32560122]; Ser16 [PhosphoSite, Sparser; PMID 32560122]
- [this protein]: Ser177 [HPRD, PhosphoSite, RLIMS-P, phosphoELM; PMID 24611898]; Cys179 [HPRD, KEA; PMID 16319058]; Ser181 [HPRD, PhosphoSite, RLIMS-P, phosphoELM; PMID 24911653, 25195736]; Ser670 [HPRD, KEA, PhosphoSite, SIGNOR, phosphoELM; PMID 10195894, 20068231]; Ser672 [HPRD, KEA, PhosphoSite, SIGNOR, phosphoELM; PMID 10195894, 18669648, 18691976, 19413330, 19651622, 19664994, 20068231]; Ser675 [HPRD, KEA, PhosphoSite, SIGNOR, phosphoELM; PMID 10195894, 20068231]; Ser679 [HPRD, KEA, PhosphoSite, SIGNOR; PMID 10195894]; Ser682 [HPRD, KEA, PhosphoSite, SIGNOR, phosphoELM; PMID 10195894]; Ser689 [HPRD, KEA, SIGNOR, phosphoELM; PMID 10195894]; Ser692 [HPRD, KEA, SIGNOR, phosphoELM; PMID 10195894]; Ser695 [HPRD, KEA, PhosphoSite, SIGNOR, phosphoELM; PMID 10195894]; Ser697 [HPRD, KEA, PhosphoSite, SIGNOR, phosphoELM; PMID 10195894]; Ser705 [HPRD, KEA, SIGNOR, phosphoELM; PMID 10195894]; Ser733 [HPRD, KEA, PhosphoSite, SIGNOR, phosphoELM; PMID 10195894]; Ser740 [HPRD, KEA, PhosphoSite, SIGNOR, phosphoELM; PMID 10195894]; Ser750 [HPRD, KEA, PhosphoSite, SIGNOR, phosphoELM; PMID 10195894]; Ser756 [HPRD, KEA, SIGNOR; PMID 10195894]
- IKBKE: Ser172 [REACH, Sparser, dbPTM; PMID 29125880]
- IKBKG: Ser31 [HPRD, KEA, PhosphoSite, REACH, SIGNOR, Sparser, dbPTM, phosphoELM; PMID 12657630, 20345847]; Ser43 [HPRD, KEA, PhosphoNetworks, PhosphoSite, REACH, SIGNOR, Sparser, dbPTM, phosphoELM; PMID 12657630, 17977820, 20345847, 31932854]; Ser68 [PhosphoSite, SIGNOR; PMID 17977820]; Ser85 [PhosphoSite, SIGNOR; PMID 17977820]; Ser99 [HPRD, PhosphoSite, phosphoELM]; Ser111 [HPRD, PhosphoSite, phosphoELM]; Ser136 [PhosphoSite]; Ser153 [PhosphoSite, phosphoELM]; Ser376 [HPRD, KEA, PhosphoSite, REACH, RLIMS-P, SIGNOR, Sparser, dbPTM, phosphoELM; PMID 12657630, 18691976, 11971901, 20345847]; Ser444 [HPRD, PhosphoSite, phosphoELM]
- IRF3: Ser396 [PhosphoSite]; Ser398 [PhosphoSite]; Ser402 [PhosphoSite]; Thr404 [PhosphoSite]; Ser405 [PhosphoSite]
- IRF5: Ser446 [PhosphoSite, RLIMS-P, SIGNOR, Sparser; PMID 25326420]
- IRS1: Ser268 [HPRD, KEA, PhosphoSite, SIGNOR, phosphoELM; PMID 12351658]; Ser270 [HPRD, KEA, PhosphoSite, SIGNOR, phosphoELM; PMID 12351658, 18077418, 19651622]; Ser272 [HPRD, KEA, SIGNOR, phosphoELM; PMID 12351658]; Ser274 [HPRD, KEA, PhosphoSite, SIGNOR, phosphoELM; PMID 12351658]; Ser307 [HPRD, KEA, PhosphoSite, REACH, SIGNOR, Sparser, phosphoELM; PMID 12351658, 14583092, 15199052, 16099428, 16129690, 19569009, 20953398, 23050932, 25472611, 25760026, 29767231]; Ser312 [HPRD, KEA, PhosphoSite, REACH, SIGNOR, Sparser, phosphoELM; PMID 10722755, 11606564, 12351658, 15199052, 15613682, 18443205, 24337154]; Ser341 [HPRD, KEA, PhosphoSite, SIGNOR, phosphoELM; PMID 12351658]; Ser345 [HPRD, KEA, PhosphoSite, SIGNOR, phosphoELM; PMID 12351658]; Ser527 [HPRD, KEA, PhosphoSite, SIGNOR, phosphoELM; PMID 12351658, 19651622]; Ser531 [HPRD, KEA, PhosphoSite, SIGNOR, phosphoELM; PMID 12351658, 19651622]
- IRS2: Ser304 [PhosphoSite, phosphoELM]; Ser306 [HPRD, PhosphoSite, phosphoELM]; Ser384 [HPRD, PhosphoSite, phosphoELM]; Ser388 [HPRD, PhosphoSite, phosphoELM]; Ser577 [HPRD, PhosphoSite, phosphoELM]
- MAVS: Ser442 [PhosphoSite]
- MTURN: Ser58 [PhosphoSite, SIGNOR; PMID 28704656]
- MYC: Ser67 [PhosphoSite]; Ser71 [PhosphoSite]
- NCOA3: Ser857 [HPRD, KEA, PhosphoSite, phosphoELM; PMID 15302935, 15383283, 16135815, 16964243, 18669648, 19413330, 19651622, 20068231, 15808510]
- NCOR2: Ser2407 [PhosphoSite, SIGNOR, phosphoELM; PMID 15494311]
- NFKB1: Ser80 [PhosphoSite, Sparser; PMID 31598684]; Ser923 [BEL-Large-Corpus, KEA, PhosphoSite, REACH, SIGNOR, phosphoELM; PMID 10469655, 11158290, 11246025, 15212693]; Ser924 [HPRD, KEA, PhosphoNetworks, PhosphoSite, phosphoELM; PMID 10469655, 11158290]; Ser927 [NCI-PID, PhosphoSite, REACH, RLIMS-P, SIGNOR, Sparser, dbPTM, phosphoELM; PMID 10469655, 11158290, 11297557, 11976329, 18782567, 19519322, 26999213, 27187478, 27554194, 29485707, 29642643, 32724474, 12482991]; Ser928 [HPRD, KEA, PhosphoNetworks, PhosphoSite, phosphoELM; PMID 11976329]; Ser932 [NCI-PID, PhosphoSite, REACH, SIGNOR, Sparser, dbPTM; PMID 10469655, 11158290, 11246025, 18782567, 26999213, 27402796, 32724474, 12482991]; Ser933 [HPRD, PhosphoSite]
- NFKBIA: Ser32 [BEL-Large-Corpus, HPRD, KEA, PhosphoSite, REACH, Reactome, SIGNOR, Sparser, phosphoELM; PMID 10723127, 16319058, 8601309, 9214631, 9721103, 10398585, 12138192, 12403772, 16007147, 7796813, 8657102, 10882136, 11815618, 11858955, 11923072, 14751757, 15210742, 17322026, 17615396, 17693123, 18657515, 20001801, 21490922, 22579987, 22953243, 23328071, 23707515, 23970940, 24386391, 24586253, 24911653, 25082354, 25133483, 25753787, 27682876, 28086098, 28107677, 29139553, 33348917, 33375283, 33838472, 9346241, 9632633, 9689078]; Ser36 [HPRD, KEA, NCI-PID, PhosphoSite, REACH, RLIMS-P, Reactome, SIGNOR, Sparser, phosphoELM; PMID 10398585, 10421793, 10783893, 12138192, 12403772, 16007147, 7796813, 8601309, 8657102, 9721103, 10527519, 10882136, 11356195, 11815618, 11858955, 11923072, 14751757, 18657515, 20001801, 23970940, 24386391, 24586253, 25082354, 25753787, 28086098, 29139553, 33348917, 33838472, 9271416, 9346241, 9346485, 9632633, 9689078]
- NFKBIB: Ser19 [BEL-Large-Corpus, HPRD, KEA, PhosphoSite, REACH, phosphoELM; PMID 8657102, 9689078, 28086098, 9509763]; Ser23 [HPRD, KEA, PhosphoSite, REACH, phosphoELM; PMID 8657102, 9689078, 9278383, 28086098, 9509763]
- OPTN: Ser513 [PhosphoSite, REACH, Sparser; PMID 21862579]
- PFKFB3: Ser269 [PhosphoSite, REACH, RLIMS-P, SIGNOR; PMID 27585591]
- RAPGEF2: Ser1254 [PhosphoSite, REACH, Sparser; PMID 24290981]
- REL: Ser557 [PhosphoSite]
- RELA: Ser42 [PhosphoSite]; Ser45 [PhosphoSite]; Ser131 [PhosphoSite]; Ser261 [PhosphoSite]; Ser311 [PhosphoSite]; Ser468 [PhosphoSite, REACH, RLIMS-P, SIGNOR, Sparser, dbPTM, phosphoELM; PMID 15489227, 16046471, 23704945, 28317833, 29563809, 30223576, 30791439, 31598684, 16407239]; Ser536 [BEL-Large-Corpus, HPRD, KEA, PhosphoSite, REACH, RLIMS-P, SIGNOR, Sparser, dbPTM, phosphoELM; PMID 10521409, 12767944, 12842894, 15128824, 15485852, 15489227, 15849198, 15212693, 16135789, 17070014, 17543500, 18544167, 18701687, 19110719, 19609947, 20051109, 20410276, 21459462, 21674813, 21798539, 22212641, 22449071, 22753932, 23293603, 23704945, 25980739, 26267322, 26569329, 27329558, 27461979, 27554194, 27626700, 28737909, 29383092, 29748881, 31598684, 32765513, 33907834]
- RELB: Ser472 [PhosphoSite, REACH, Sparser; PMID 25267645, 26999213]
- RPS3: Ser209 [PhosphoSite, REACH, SIGNOR, Sparser; PMID 21399639, 21738525, 23873783, 24613200, 25756944, 26526615, 30405005, 30428538]; Ser225 [PhosphoSite]
- SNAP23: Ser95 [PhosphoSite, REACH, Sparser; PMID 18692471, 18936782, 23592986]
- STAT1: Thr749 [PhosphoSite]
- TARDBP: Thr8 [SIGNOR; PMID 38197897]; Ser92 [SIGNOR; PMID 38197897]
- TBK1: Ser172 [REACH, Sparser, dbPTM; PMID 29125880, 11839743, 19369195]
- TMIGD2: Ser220 [PhosphoSite, SIGNOR, Sparser; PMID 32978258]
- TNFAIP3: Ser381 [PhosphoSite, Sparser; PMID 17709380, 21119682, 22343828, 22522061, 32512887, 33825941, 34966378]
- TNFRSF1A: Ser381 [PhosphoSite, REACH, Sparser; PMID 21724995]
- TP63: Ser43 [PhosphoSite]; Ser51 [PhosphoSite]
- TP73: Ser471 [PhosphoSite]
- TSC1: Ser487 [PhosphoSite, REACH, SIGNOR, Sparser; PMID 17693255, 19188143, 20146692, 22003905, 22017429, 22264792, 22408430, 22435559, 22980037, 23144589, 23203037, 29990625, 33193709]; Ser511 [HPRD, PhosphoSite, REACH, SIGNOR, Sparser, phosphoELM; PMID 17693255, 19188143, 20146692, 21559457, 22003905, 22017429, 22264792, 22408430, 22435559, 22980037, 23144589, 23203037, 29990625, 33193709]
- TWIST1: Thr121 [REACH, SIGNOR, Sparser; PMID 23375009]; Ser123 [REACH, SIGNOR, Sparser; PMID 23375009]
- YWHAB: Ser132 [SIGNOR; PMID 16024783]

Enzyme: IKBKB
Protein name: Inhibitor of nuclear factor kappa-B kinase subunit beta